iYali: Reactions with no subsystem (part 2 of 5)
Organism: Yarrowia lipolytica
657 reactions and 181 genes.

122. arginine transport (y001657)
   H+ [cytoplasm] + L-arginine [cytoplasm] -> H+ [mitochondrion] + L-arginine [mitochondrion]
   Evidence: PMID 9874237
   Note: Modeling reaction required for intercellular transport, gene unknown

123. L-asparagine transport (y001186)
   H+ [extracellular] + L-asparagine [extracellular] <-> H+ [cytoplasm] + L-asparagine [cytoplasm]
   Genes: YALI0B16522g or YALI0B19492g or YALI0B19800g or YALI0C00451g or YALI0C09889g or YALI0C17237g or YALI0D15422g or YALI0E10219g or YALI0F19866g
   Evidence: PMID 8660458
   Note: Reaction included due to orthology with S. cerevisiae gene, added by getModelFromHomology

124. L-asparagine transport (y001187)
   H+ [vacuole] + L-asparagine [cytoplasm] -> H+ [cytoplasm] + L-asparagine [vacuole]
   Genes: YALI0F30063g
   Evidence: PMID 11274162
   Note: Reaction included due to orthology and bidirectional BLAST with S. cerevisiae gene, added by getModelFromHomology

125. asparagine transport (y001658)
   L-asparagine [cytoplasm] -> L-asparagine [mitochondrion]
   Note: Modeling reaction required for intercellular transport, gene unknown

126. L-aspartate transport (y001189)
   H+ [vacuole] + L-aspartate [vacuole] -> H+ [cytoplasm] + L-aspartate [cytoplasm]
   Genes: YALI0D11836g
   Evidence: PMID 11274162
   Note: Reaction included due to orthology and bidirectional BLAST with S. cerevisiae gene, added by getModelFromHomology

127. L-aspartate transport (y001190)
   H+ [extracellular] + L-aspartate [extracellular] <-> H+ [cytoplasm] + L-aspartate [cytoplasm]
   Genes: YALI0B16522g or YALI0B19492g or YALI0B19800g or YALI0C00451g or YALI0C09889g or YALI0C17237g or YALI0D15422g or YALI0E10219g or YALI0E20713g or YALI0F19866g
   Note: Reaction included due to orthology with S. cerevisiae gene, added by getModelFromHomology

128. aspartate-glutamate transporter (y001659)
   L-aspartate [cytoplasm] + L-glutamate [peroxisome] <-> L-aspartate [peroxisome] + L-glutamate [cytoplasm]
   Note: Modeling reaction required for intercellular transport, gene unknown

129. aspartate-glutamate transporter (y001118)
   L-aspartate [mitochondrion] + L-glutamate [cytoplasm] -> L-aspartate [cytoplasm] + L-glutamate [mitochondrion]
   Genes: YALI0D26147g
   Evidence: PMID 14622413
   Note: Reaction included due to orthology and bidirectional BLAST with S. cerevisiae gene, added by getModelFromHomology

130. L-glutamate transport (y001194)
   L-glutamate [cytoplasm] -> L-glutamate [mitochondrion]
   Genes: YALI0D26147g
   Evidence: PMID 14622413
   Note: Reaction included due to orthology and bidirectional BLAST with S. cerevisiae gene, added by getModelFromHomology

131. L-glutamate transport (y001196)
   H+ [extracellular] + L-glutamate [extracellular] <-> H+ [cytoplasm] + L-glutamate [cytoplasm]
   Genes: YALI0B16522g or YALI0B19492g or YALI0B19800g or YALI0C00451g or YALI0C09889g or YALI0C17237g or YALI0D15422g or YALI0E10219g or YALI0E20713g or YALI0F19866g
   Note: Reaction included due to orthology with S. cerevisiae gene, added by getModelFromHomology

132. L-glutamate transport (y001890)
   L-glutamate [cytoplasm] <-> L-glutamate [nucleus]
   Note: Modeling reaction required for intercellular transport, gene unknown

133. L-carnitine transport (y001191)
   (R)-carnitine [extracellular] <-> (R)-carnitine [cytoplasm]
   Genes: YALI0C07678g
   Note: Reaction included due to orthology and bidirectional BLAST with S. cerevisiae gene, added by getModelFromHomology

134. carnitine transport (y001673)
   (R)-carnitine [cytoplasm] -> (R)-carnitine [peroxisome]
   Note: Modeling reaction required for intercellular transport, gene unknown

135. carnitine-acetylcarnitine carrier (y001674)
   (R)-carnitine [cytoplasm] + O-acetylcarnitine [peroxisome] -> (R)-carnitine [peroxisome] + O-acetylcarnitine [cytoplasm]
   Note: Modeling reaction required for intercellular transport, gene unknown

136. carnithine-acetylcarnithine carrier (y001120)
   (R)-carnitine [mitochondrion] + O-acetylcarnitine [cytoplasm] -> (R)-carnitine [cytoplasm] + O-acetylcarnitine [mitochondrion]
   Genes: YALI0C02431g
   Note: Reaction included due to orthology and bidirectional BLAST with S. cerevisiae gene, added by getModelFromHomology

137. O-acetylcarnintine transport into mitochondria (y001976)
   O-acetylcarnitine [cytoplasm] -> O-acetylcarnitine [mitochondrion]
   Note: Modeling reaction required for intercellular transport, gene unknown

138. L-cystine transport (y001192)
   H+ [extracellular] + L-cysteine [extracellular] <-> H+ [cytoplasm] + L-cysteine [cytoplasm]
   Genes: YALI0B16522g or YALI0B19492g or YALI0B19800g or YALI0C09889g or YALI0C17237g or YALI0E10219g or YALI0F19866g
   Evidence: PMID 9573211
   Note: Reaction included due to orthology and bidirectional BLAST with S. cerevisiae gene, added by getModelFromHomology

139. L-glutamate transport (y001195)
   H+ [vacuole] + L-glutamate [vacuole] -> H+ [cytoplasm] + L-glutamate [cytoplasm]
   Genes: YALI0D11836g
   Evidence: PMID 11274162
   Note: Reaction included due to orthology and bidirectional BLAST with S. cerevisiae gene, added by getModelFromHomology

140. L-glutamine transport (y001199)
   H+ [extracellular] + L-glutamine [extracellular] <-> H+ [cytoplasm] + L-glutamine [cytoplasm]
   Genes: YALI0B16522g or YALI0B19492g or YALI0B19800g or YALI0C00451g or YALI0C09889g or YALI0C17237g or YALI0D15422g or YALI0E10219g or YALI0F19866g
   Note: Reaction included due to orthology with S. cerevisiae gene, added by getModelFromHomology

141. L-glutamine transport (y001197)
   H+ [vacuole] + L-glutamine [cytoplasm] -> H+ [cytoplasm] + L-glutamine [vacuole]
   Genes: YALI0F30063g
   Evidence: PMID 11274162
   Note: Reaction included due to orthology and bidirectional BLAST with S. cerevisiae gene, added by getModelFromHomology

142. L-glutamine transport (y001892)
   L-glutamine [cytoplasm] <-> L-glutamine [nucleus]
   Note: Modeling reaction required for intercellular transport, gene unknown

143. L-histidine transport (y001201)
   H+ [extracellular] + L-histidine [extracellular] <-> H+ [cytoplasm] + L-histidine [cytoplasm]
   Genes: YALI0B16522g or YALI0B19492g or YALI0B19800g or YALI0C09889g or YALI0C17237g or YALI0E10219g or YALI0F19866g
   Note: Reaction included due to orthology and bidirectional BLAST with S. cerevisiae gene, added by getModelFromHomology

144. hnRNP arginine N-methyltransferase (y000541), EC 2.1.1.-
   L-histidine + S-adenosyl-L-methionine -> H+ + N(pros)-methyl-L-histidine + S-adenosyl-L-homocysteine  (cytoplasm)
   Genes: YALI0E18282g
   Evidence: PMID 8647869
   Note: Reaction included due to orthology and bidirectional BLAST with S. cerevisiae gene, added by getModelFromHomology

145. S-adenosyl-L-homocysteine transport (y002042)
   S-adenosyl-L-homocysteine [cytoplasm] <-> S-adenosyl-L-homocysteine [mitochondrion]
   Note: Modeling reaction required for intercellular transport, gene unknown

146. S-adenosyl-L-homocysteine transport, cytoplasm-ER membrane (y003548)
   S-adenosyl-L-homocysteine [cytoplasm] <-> S-adenosyl-L-homocysteine [endoplasmic reticulum membrane]
   Note: Modeling reaction required for intercellular transport, gene unknown

147. L-histidine transport, mitochondrial (y001837)
   L-histidine [cytoplasm] -> L-histidine [mitochondrion]
   Note: Modeling reaction required for intercellular transport, gene unknown

148. L-isoleucine transport (y001205)
   H+ [extracellular] + L-isoleucine [extracellular] <-> H+ [cytoplasm] + L-isoleucine [cytoplasm]
   Genes: YALI0B16522g or YALI0B19492g or YALI0B19800g or YALI0C09889g or YALI0C17237g or YALI0E10219g or YALI0F19866g
   Note: Reaction included due to orthology and bidirectional BLAST with S. cerevisiae gene, added by getModelFromHomology

149. L-isoleucine transport (y001203)
   H+ [vacuole] + L-isoleucine [cytoplasm] -> H+ [cytoplasm] + L-isoleucine [vacuole]
   Genes: YALI0F30063g
   Evidence: PMID 11274162
   Note: Reaction included due to orthology and bidirectional BLAST with S. cerevisiae gene, added by getModelFromHomology

150. L-lactate transport (y001207)
   (S)-lactate [extracellular] + H+ [extracellular] -> (S)-lactate [cytoplasm] + H+ [cytoplasm]
   Genes: YALI0C15488g or YALI0C21406g or YALI0D20108g or YALI0D24607g or YALI0E32901g
   Evidence: PMID 10198029

151. L-lactate transport (y001206)
   (S)-lactate [cytoplasm] <-> (S)-lactate [mitochondrion]
   Genes: YALI0C15488g or YALI0C21406g or YALI0D20108g or YALI0D24607g or YALI0E32901g
   Evidence: PMID 17761666

152. L-leucine transport (y001211)
   H+ [extracellular] + L-leucine [extracellular] <-> H+ [cytoplasm] + L-leucine [cytoplasm]
   Genes: YALI0B16522g or YALI0B19492g or YALI0B19800g or YALI0C09889g or YALI0C17237g or YALI0E10219g or YALI0F19866g
   Note: Reaction included due to orthology and bidirectional BLAST with S. cerevisiae gene, added by getModelFromHomology

153. L-leucine transport, vacuoluar (y001209)
   H+ [vacuole] + L-leucine [cytoplasm] -> H+ [cytoplasm] + L-leucine [vacuole]
   Genes: YALI0F30063g
   Evidence: PMID 11274162
   Note: Reaction included due to orthology and bidirectional BLAST with S. cerevisiae gene, added by getModelFromHomology

154. L-lysine transport (y001213)
   H+ [extracellular] + L-lysine [extracellular] <-> H+ [cytoplasm] + L-lysine [cytoplasm]
   Genes: YALI0B09537g or YALI0B16522g or YALI0B19338g or YALI0B19492g or YALI0B19800g or YALI0C09889g or YALI0C17237g or YALI0E10219g or YALI0F19866g
   Note: Reaction included due to orthology with S. cerevisiae gene, added by getModelFromHomology

155. lysine transport (y001919)
   L-lysine [cytoplasm] -> L-lysine [mitochondrion]
   Note: Modeling reaction required for intercellular transport, gene unknown

156. L-methionine transport (y001214)
   H+ [extracellular] + L-methionine [extracellular] <-> H+ [cytoplasm] + L-methionine [cytoplasm]
   Genes: YALI0B16522g or YALI0B19492g or YALI0B19800g or YALI0C09889g or YALI0C17237g or YALI0E10219g or YALI0F19866g or YALI0F25795g
   Note: Reaction included due to orthology and bidirectional BLAST with S. cerevisiae gene, added by getModelFromHomology

157. L-phenylalanine transport (y001215)
   H+ [extracellular] + L-phenylalanine [extracellular] <-> H+ [cytoplasm] + L-phenylalanine [cytoplasm]
   Genes: YALI0B16522g or YALI0B19492g or YALI0B19800g or YALI0C09889g or YALI0C17237g or YALI0E10219g or YALI0F19866g
   Note: Reaction included due to orthology and bidirectional BLAST with S. cerevisiae gene, added by getModelFromHomology

158. phenylalanine transport (y002004)
   L-phenylalanine [cytoplasm] -> L-phenylalanine [mitochondrion]
   Note: Modeling reaction required for intercellular transport, gene unknown

159. L-proline transport (y001216)
   H+ [extracellular] + L-proline [extracellular] <-> H+ [cytoplasm] + L-proline [cytoplasm]
   Genes: YALI0B09537g or YALI0B16522g or YALI0B19492g or YALI0B19800g or YALI0C09889g or YALI0C17237g or YALI0D15422g or YALI0E10219g or YALI0F19866g
   Note: Reaction included due to orthology and bidirectional BLAST with S. cerevisiae gene, added by getModelFromHomology

160. L-proline transport (y001905)
   L-proline [cytoplasm] <-> L-proline [mitochondrion]
   Note: Modeling reaction required for intercellular transport, gene unknown

161. L-serine transport (y001217)
   H+ [extracellular] + L-serine [extracellular] <-> H+ [cytoplasm] + L-serine [cytoplasm]
   Genes: YALI0B16522g or YALI0B19492g or YALI0B19800g or YALI0C00451g or YALI0C09889g or YALI0C17237g or YALI0D15422g or YALI0E10219g or YALI0E20713g or YALI0F19866g
   Note: Reaction included due to orthology with S. cerevisiae gene, added by getModelFromHomology

162. L-serine transport (y001907)
   L-serine [cytoplasm] <-> L-serine [endoplasmic reticulum]
   Note: Modeling reaction required for intercellular transport, gene unknown

163. serine transport (y002045)
   L-serine [cytoplasm] <-> L-serine [mitochondrion]
   Note: Modeling reaction required for intercellular transport, gene unknown

164. L-serine transport, cytoplasm-ER membrane (y003545)
   L-serine [cytoplasm] <-> L-serine [endoplasmic reticulum membrane]
   Note: Modeling reaction required for intercellular transport, gene unknown

165. L-threonine transport (y001218)
   H+ [extracellular] + L-threonine [extracellular] <-> H+ [cytoplasm] + L-threonine [cytoplasm]
   Genes: YALI0B16522g or YALI0B19492g or YALI0B19800g or YALI0C09889g or YALI0C17237g or YALI0E10219g or YALI0F19866g
   Evidence: PMID 9489675
   Note: Reaction included due to orthology and bidirectional BLAST with S. cerevisiae gene, added by getModelFromHomology

166. threonine transport (y002072)
   L-threonine [cytoplasm] -> L-threonine [mitochondrion]
   Note: Modeling reaction required for intercellular transport, gene unknown

167. L-tryptophan transport (y001219)
   H+ [extracellular] + L-tryptophan [extracellular] <-> H+ [cytoplasm] + L-tryptophan [cytoplasm]
   Genes: YALI0B16522g or YALI0B19492g or YALI0B19800g or YALI0C09889g or YALI0C17237g or YALI0E10219g or YALI0F19866g
   Evidence: PMID 9573211
   Note: Reaction included due to orthology and bidirectional BLAST with S. cerevisiae gene, added by getModelFromHomology

168. tryptophan transport (y002082)
   L-tryptophan [cytoplasm] -> L-tryptophan [mitochondrion]
   Note: Modeling reaction required for intercellular transport, gene unknown

169. L-tyrosine transport (y001223)
   H+ [extracellular] + L-tyrosine [extracellular] <-> H+ [cytoplasm] + L-tyrosine [cytoplasm]
   Genes: YALI0B16522g or YALI0B19492g or YALI0B19800g or YALI0C09889g or YALI0C17237g or YALI0E10219g or YALI0F19866g
   Note: Reaction included due to orthology and bidirectional BLAST with S. cerevisiae gene, added by getModelFromHomology

170. L-tyrosine transport (y001221)
   H+ [vacuole] + L-tyrosine [cytoplasm] -> H+ [cytoplasm] + L-tyrosine [vacuole]
   Genes: YALI0F30063g
   Evidence: PMID 15572352
   Note: Reaction included due to orthology and bidirectional BLAST with S. cerevisiae gene, added by getModelFromHomology

171. tyrosine transport (y002086)
   L-tyrosine [cytoplasm] -> L-tyrosine [mitochondrion]
   Note: Modeling reaction required for intercellular transport, gene unknown

172. tyrosine transport (y002087)
   L-tyrosine [cytoplasm] <-> L-tyrosine [peroxisome]
   Note: Modeling reaction required for intercellular transport, gene unknown

173. L-valine transport (y001224)
   H+ [extracellular] + L-valine [extracellular] <-> H+ [cytoplasm] + L-valine [cytoplasm]
   Genes: YALI0B16522g or YALI0B19492g or YALI0B19800g or YALI0C09889g or YALI0C17237g or YALI0E10219g or YALI0F19866g
   Note: Reaction included due to orthology and bidirectional BLAST with S. cerevisiae gene, added by getModelFromHomology

174. valine transport (y002093)
   L-valine [cytoplasm] <-> L-valine [mitochondrion]
   Note: Modeling reaction required for intercellular transport, gene unknown

175. lanosterol transport (y001225)
   lanosterol [extracellular] <-> lanosterol [cytoplasm]
   Genes: YALI0E14729g or YALI0F17996g or YALI0D25828g or YALI0B02544g or YALI0C20265g or YALI0B12980g
   Evidence: PMID 12077145
   Note: Reaction curated in iYali4.0

176. lanosterol transport, cytoplasm-ER membrane (y003551)
   lanosterol [cytoplasm] <-> lanosterol [endoplasmic reticulum membrane]
   Note: Modeling reaction required for intercellular transport, gene unknown

177. lanosterol transport, ER membrane-lipid particle (y003719)
   lanosterol [endoplasmic reticulum membrane] <-> lanosterol [lipid particle]
   Note: Modeling reaction required for intercellular transport, gene unknown

178. maltose transport (y001227)
   H+ [extracellular] + maltose [extracellular] -> H+ [cytoplasm] + maltose [cytoplasm]
   Genes: YALI0A14212g or YALI0B00396g
   Evidence: PMID 7483839
   Note: Reaction included due to orthology with S. cerevisiae gene, added by getModelFromHomology

179. NAD transport (y001229)
   NAD [cytoplasm] -> NAD [mitochondrion]
   Genes: YALI0E16478g
   Evidence: PMID 16291748, 9169870
   Note: Reaction included due to orthology and bidirectional BLAST with S. cerevisiae gene, added by getModelFromHomology

180. NAD transport (y001230)
   dAMP [mitochondrion] + NAD [cytoplasm] -> dAMP [cytoplasm] + NAD [mitochondrion]
   Genes: YALI0E16478g
   Evidence: PMID 16291748
   Note: Reaction included due to orthology and bidirectional BLAST with S. cerevisiae gene, added by getModelFromHomology

181. deoxyadenylate kinase (y001729)
   ATP + dAMP <-> ADP + dADP  (cytoplasm)
   Genes: YALI0F09339g
   Note: Identified by MENECO to produce biomass components

182. dADP transport (y001720)
   dADP [cytoplasm] <-> dADP [nucleus]
   Note: Modeling reaction required for intercellular transport, gene unknown

183. NAD transport (y001231)
   AMP [mitochondrion] + NAD [cytoplasm] -> AMP [cytoplasm] + NAD [mitochondrion]
   Genes: YALI0E16478g
   Evidence: PMID 16291748
   Note: Reaction included due to orthology and bidirectional BLAST with S. cerevisiae gene, added by getModelFromHomology

184. NAD transport (y001232)
   dGMP [mitochondrion] + NAD [cytoplasm] -> dGMP [cytoplasm] + NAD [mitochondrion]
   Genes: YALI0E16478g
   Evidence: PMID 16291748
   Note: Reaction included due to orthology and bidirectional BLAST with S. cerevisiae gene, added by getModelFromHomology

185. nicotinate transport (y001235)
   nicotinate [extracellular] <-> nicotinate [cytoplasm]
   Genes: YALI0F21109g or YALI0E27247g or YALI0F19536g or YALI0C08569g or YALI0D10043g or YALI0F28193g or YALI0E20273g or YALI0D12100g or YALI0C02783g or YALI0E20471g or YALI0F05984g or YALI0F28369g
   Evidence: PMID 10869563
   Note: Reaction curated in iYali4.0

186. ornithine transport (y001237)
   H+ [cytoplasm] + ornithine [mitochondrion] -> H+ [mitochondrion] + ornithine [cytoplasm]
   Genes: YALI0D06798g or YALI0A20988g
   Evidence: PMID 10428783
   Note: Identified by MENECO to produce biomass components

187. orntithine transport (y001238)
   H+ [extracellular] + ornithine [extracellular] <-> H+ [cytoplasm] + ornithine [cytoplasm]
   Genes: YALI0B16522g or YALI0B19338g or YALI0B19492g or YALI0B19800g or YALI0C00451g or YALI0C09889g or YALI0C17237g or YALI0E10219g or YALI0F19866g
   Note: Reaction included due to orthology with S. cerevisiae gene, added by getModelFromHomology

188. oxaloacetate transport (y001239)
   H+ [cytoplasm] + oxaloacetate [cytoplasm] -> H+ [mitochondrion] + oxaloacetate [mitochondrion]
   Genes: YALI0E04048g
   Note: Reaction included due to orthology and bidirectional BLAST with S. cerevisiae gene, added by getModelFromHomology

189. pantothenate transport (y001241)
   (R)-pantothenate [extracellular] + H+ [extracellular] <-> (R)-pantothenate [cytoplasm] + H+ [cytoplasm]
   Genes: YALI0F06842g
   Note: Reaction included due to bidirectional BLAST with S. cerevisiae gene, added by getModelFromHomology

190. pentaprenyl diphosphate transport (y001242)
   pentaprenyl diphosphate [cytoplasm] <-> pentaprenyl diphosphate [mitochondrion]
   Evidence: PMID 11583838
   Note: Modeling reaction required for intercellular transport, gene unknown

191. phosphate transport (y001244)
   H+ [extracellular] + phosphate [extracellular] <-> H+ [cytoplasm] + phosphate [cytoplasm]
   Genes: YALI0A15125g or YALI0A21307g or YALI0E23859g or YALI0E31064g
   Note: Reaction included due to orthology and bidirectional BLAST with S. cerevisiae gene, added by getModelFromHomology

192. phosphate transport (y001245)
   H+ [cytoplasm] + phosphate [cytoplasm] -> H+ [mitochondrion] + phosphate [mitochondrion]
   Genes: YALI0C05753g or YALI0F14223g
   Note: Reaction included due to orthology with S. cerevisiae gene, added by getModelFromHomology

193. potassium transport (y001249)
   H+ [extracellular] + potassium [extracellular] <-> H+ [cytoplasm] + potassium [cytoplasm]
   Genes: YALI0B17864g
   Evidence: PMID 3043197
   Note: Reaction included due to orthology and bidirectional BLAST with S. cerevisiae gene, added by getModelFromHomology

194. putrescine transport (y001251)
   H+ [cytoplasm] + putrescine [extracellular] <-> H+ [extracellular] + putrescine [cytoplasm]
   Genes: YALI0A15576g or YALI0F07062g
   Evidence: PMID 9920864
   Note: Reaction included due to orthology with S. cerevisiae gene, added by getModelFromHomology

195. putrescine transport (y001252)
   H+ [vacuole] + putrescine [cytoplasm] <-> H+ [cytoplasm] + putrescine [vacuole]
   Genes: YALI0A15576g or YALI0F07062g
   Evidence: PMID 11171066
   Note: Reaction included due to orthology with S. cerevisiae gene, added by getModelFromHomology

196. pyridoxine symport (y001253)
   H+ [extracellular] + pyridoxine [extracellular] <-> H+ [cytoplasm] + pyridoxine [cytoplasm]
   Genes: YALI0D07392g
   Evidence: PMID 12649274
   Note: Reaction included due to orthology with S. cerevisiae gene, added by getModelFromHomology

197. S-adenosyl-L-methionine transport (y001255)
   H+ [extracellular] + S-adenosyl-L-methionine [extracellular] -> H+ [cytoplasm] + S-adenosyl-L-methionine [cytoplasm]
   Genes: YALI0B16522g or YALI0B19492g or YALI0B19800g or YALI0C09889g or YALI0C17237g or YALI0E10219g or YALI0F19866g
   Note: Reaction included due to bidirectional BLAST with S. cerevisiae gene, added by getModelFromHomology

198. diphthine synthase (y000359), EC 2.1.1.314
   2-(3-amino-3-carboxypropyl)-L-histidine + S-adenosyl-L-methionine -> 2-[3-carboxy-3-(methylammonio)propyl]-L-histidine + H+ + S-adenosyl-L-homocysteine  (cytoplasm)
   Genes: YALI0F17138g
   Evidence: PMID 1508200
   Note: Reaction included due to orthology and bidirectional BLAST with S. cerevisiae gene, added by getModelFromHomology

199. nicotinamide N-methyltransferase (y000782), EC 2.1.1.-
   nicotinamide + S-adenosyl-L-methionine -> 1-methylnicotinamide + S-adenosyl-L-homocysteine  (cytoplasm)
   Genes: YALI0A09636g
   Evidence: PMID 12736687
   Note: Reaction included due to orthology and bidirectional BLAST with S. cerevisiae gene, added by getModelFromHomology

200. S-adenosyl-L-methionine transport (y001256)
   S-adenosyl-L-methionine [cytoplasm] <-> S-adenosyl-L-methionine [mitochondrion]
   Genes: YALI0C19195g
   Evidence: PMID 14609944
   Note: Reaction included due to orthology and bidirectional BLAST with S. cerevisiae gene, added by getModelFromHomology

201. S-adenosyl-L-methionine transport, cytoplasm-ER membrane (y003547)
   S-adenosyl-L-methionine [cytoplasm] <-> S-adenosyl-L-methionine [endoplasmic reticulum membrane]
   Note: Modeling reaction required for intercellular transport, gene unknown

202. S-methylmethionine permease (y001257)
   H+ [extracellular] + S-methyl-L-methionine [extracellular] -> H+ [cytoplasm] + S-methyl-L-methionine [cytoplasm]
   Genes: YALI0B16522g or YALI0B19800g or YALI0C09889g
   Note: Reaction included due to bidirectional BLAST with S. cerevisiae gene, added by getModelFromHomology

203. sodium proton antiporter (y001258)
   H+ [extracellular] + sodium [cytoplasm] <-> H+ [cytoplasm] + sodium [extracellular]
   Genes: YALI0C00759g or YALI0E02156g
   Note: Reaction included due to orthology with S. cerevisiae gene, added by getModelFromHomology

204. spermidine transport (y001260)
   H+ [cytoplasm] + spermidine [extracellular] <-> H+ [extracellular] + spermidine [cytoplasm]
   Genes: YALI0A15576g or YALI0B04202g or YALI0B16522g or YALI0B19492g or YALI0B19800g or YALI0C07678g or YALI0C09889g or YALI0C15807g or YALI0C17237g or YALI0E10219g or YALI0F07062g or YALI0F19866g
   Evidence: PMID 17218313, 9920864
   Note: Reaction included due to orthology with S. cerevisiae gene, added by getModelFromHomology

205. deoxyhypusine synthase, cytosolic/mitochondrial (y000331), EC 2.5.1.46
   H2O [cytoplasm] + spermidine [cytoplasm] + ubiquinone-6 [mitochondrion] -> 4-aminobutanal [cytoplasm] + trimethylenediamine [cytoplasm] + ubiquinol-6 [mitochondrion]
   Genes: YALI0B00726g
   Note: Reaction included due to orthology and bidirectional BLAST with S. cerevisiae gene, added by getModelFromHomology

206. 4-aminobutanal transport (y001607)
   4-aminobutanal [cytoplasm] <-> 4-aminobutanal [mitochondrion]
   Note: Modeling reaction required for intercellular transport, gene unknown

207. spermidine transport (y001261)
   H+ [vacuole] + spermidine [cytoplasm] <-> H+ [cytoplasm] + spermidine [vacuole]
   Genes: YALI0A15576g or YALI0F07062g
   Evidence: PMID 11171066
   Note: Reaction included due to orthology with S. cerevisiae gene, added by getModelFromHomology

208. spermine transport (y001262)
   H+ [cytoplasm] + spermine [extracellular] <-> H+ [extracellular] + spermine [cytoplasm]
   Genes: YALI0A15576g or YALI0B21142g or YALI0F07062g
   Evidence: PMID 9920864
   Note: Reaction included due to orthology with S. cerevisiae gene, added by getModelFromHomology

209. spermine transport (y001263)
   H+ [vacuole] + spermine [cytoplasm] <-> H+ [cytoplasm] + spermine [vacuole]
   Genes: YALI0A15576g or YALI0B21142g or YALI0F07062g
   Evidence: PMID 11171066
   Note: Reaction included due to orthology with S. cerevisiae gene, added by getModelFromHomology

210. sulfate uniport (y001266)
   sulphate [extracellular] -> sulphate [cytoplasm]
   Genes: YALI0B17930g
   Note: Reaction included due to orthology and bidirectional BLAST with S. cerevisiae gene, added by getModelFromHomology

211. taurine transport (y001268)
   taurine [cytoplasm] <-> taurine [extracellular]
   Evidence: PMID 8293962
   Note: Modeling reaction required for intercellular transport, gene unknown

212. thiamine diphosphate transport (y001269)
   TDP [cytoplasm] -> TDP [mitochondrion]
   Genes: YALI0F20262g
   Evidence: PMID 12411483
   Note: Reaction included due to orthology with S. cerevisiae gene, added by getModelFromHomology

213. thiamine transport (y001270)
   H+ [extracellular] + thiamine [extracellular] -> H+ [cytoplasm] + thiamine [cytoplasm]
   Genes: YALI0D19756g
   Note: Reaction curated in iYali4.0

214. UDPgalactose transport (y001271)
   UDP-D-galactose [cytoplasm] -> UDP-D-galactose [Golgi]
   Genes: YALI0E22957g
   Evidence: PMID 11284009
   Note: Reaction included due to orthology with S. cerevisiae gene, added by getModelFromHomology

215. uracil transport (y001272)
   H+ [extracellular] + uracil [extracellular] -> H+ [cytoplasm] + uracil [cytoplasm]
   Genes: YALI0D05621g
   Note: Reaction included due to orthology and bidirectional BLAST with S. cerevisiae gene, added by getModelFromHomology

216. yUMP synthetase (y001095), EC 5.4.99.-, 5.4.99.25, 5.4.99.44, 5.4.99.45
   ribose-5-phosphate + uracil <-> H2O + pseudouridine 5'-phosphate  (cytoplasm)
   Genes: YALI0C12749g or YALI0D25234g or YALI0F18216g

217. urea transport (y001273)
   2 H+ [extracellular] + urea [extracellular] <-> 2 H+ [cytoplasm] + urea [cytoplasm]
   Genes: YALI0B04202g or YALI0C15807g
   Note: Reaction included due to orthology and bidirectional BLAST with S. cerevisiae gene, added by getModelFromHomology

218. uridine transport (y001274)
   H+ [extracellular] + uridine [extracellular] -> H+ [cytoplasm] + uridine [cytoplasm]
   Genes: YALI0D05621g
   Evidence: PMID 10827169
   Note: Reaction included due to orthology and bidirectional BLAST with S. cerevisiae gene, added by getModelFromHomology

219. UTP transport (y001275)
   FMN [mitochondrion] + H+ [cytoplasm] + UMP [mitochondrion] + UTP [cytoplasm] -> FMN [cytoplasm] + H+ [mitochondrion] + UMP [cytoplasm] + UTP [mitochondrion]
   Genes: YALI0F05500g
   Evidence: PMID 16844075
   Note: Reaction included due to orthology and bidirectional BLAST with S. cerevisiae gene, added by getModelFromHomology

220. UMP transport (y002089)
   UMP [cytoplasm] <-> UMP [nucleus]
   Note: Modeling reaction required for intercellular transport, gene unknown

221. UTP/UMP antiport (y001276)
   2 H+ [cytoplasm] + UMP [mitochondrion] + UTP [cytoplasm] -> 2 H+ [mitochondrion] + UMP [cytoplasm] + UTP [mitochondrion]
   Genes: YALI0F05500g
   Evidence: PMID 16194150
   Note: Reaction included due to orthology and bidirectional BLAST with S. cerevisiae gene, added by getModelFromHomology

222. water diffusion (y001277)
   H2O [extracellular] <-> H2O [cytoplasm]
   Genes: YALI0F01210g
   Evidence: PMID 9765289
   Note: Reaction included due to bidirectional BLAST with S. cerevisiae gene, added by getModelFromHomology

223. (1-3)-beta-D-glucan transport (y001543)
   (1-3)-beta-D-glucan [cell envelope] <-> (1-3)-beta-D-glucan [cytoplasm]
   Note: Modeling reaction required for intercellular transport, gene unknown

224. 1D-myo-inositol 1-phosphate transport (y001562)
   1D-myo-inositol 1-phosphate [endoplasmic reticulum] <-> 1D-myo-inositol 1-phosphate [cytoplasm]
   Note: Modeling reaction required for intercellular transport, gene unknown

225. 2-dehydro-3-deoxy-D-arabino-heptonate7-phohsphate transport (y001567)
   7-phospho-2-dehydro-3-deoxy-D-arabino-heptonic acid [cytoplasm] <-> 7-phospho-2-dehydro-3-deoxy-D-arabino-heptonic acid [mitochondrion]
   Note: Modeling reaction required for intercellular transport, gene unknown

226. 2-dehydropantoate transport (y001568)
   2-dehydropantoate [cytoplasm] <-> 2-dehydropantoate [mitochondrion]
   Note: Modeling reaction required for intercellular transport, gene unknown

227. 2-isopropylmalate transport (y001573)
   2-isopropylmalate [cytoplasm] <-> 2-isopropylmalate [extracellular]
   Note: Modeling reaction required for intercellular transport, gene unknown

228. 2-isopropylmalate transport (y001574)
   2-isopropylmalate [cytoplasm] <-> 2-isopropylmalate [mitochondrion]
   Note: Modeling reaction required for intercellular transport, gene unknown

229. 2-methyl-1-butanol transport (y001575)
   2-methylbutanol [cytoplasm] <-> 2-methylbutanol [extracellular]
   Note: Modeling reaction required for intercellular transport, gene unknown

230. 2-methyl-1-butanol transport (y001576)
   2-methylbutanol [cytoplasm] <-> 2-methylbutanol [mitochondrion]
   Note: Modeling reaction required for intercellular transport, gene unknown

231. 2-methylbutanal transport (y001578)
   2-methylbutanal [cytoplasm] <-> 2-methylbutanal [extracellular]
   Note: Modeling reaction required for intercellular transport, gene unknown

232. 2-methylbutanal transport (y001579)
   2-methylbutanal [cytoplasm] <-> 2-methylbutanal [mitochondrion]
   Note: Modeling reaction required for intercellular transport, gene unknown

233. 2-methylpropanal transport (y001582)
   isobutyraldehyde [cytoplasm] <-> isobutyraldehyde [extracellular]
   Note: Modeling reaction required for intercellular transport, gene unknown

234. 2-methylpropanal transport (y001583)
   isobutyraldehyde [cytoplasm] <-> isobutyraldehyde [mitochondrion]
   Note: Modeling reaction required for intercellular transport, gene unknown

235. 2-oxobutanoate transporter (y001585)
   2-oxobutanoate [cytoplasm] <-> 2-oxobutanoate [mitochondrion]
   Note: Modeling reaction required for intercellular transport, gene unknown

236. 2-phenylethanol transport (y001590)
   2-phenylethanol [extracellular] <-> 2-phenylethanol [cytoplasm]
   Note: Modeling reaction required for intercellular transport, gene unknown

237. 2-phenylethanol transport (y001591)
   2-phenylethanol [mitochondrion] <-> 2-phenylethanol [cytoplasm]
   Note: Modeling reaction required for intercellular transport, gene unknown

238. 3-carboxy-4-methyl-2-oxopentanoate transport (y001595)
   (2S)-2-isopropyl-3-oxosuccinate [cytoplasm] <-> (2S)-2-isopropyl-3-oxosuccinate [mitochondrion]
   Note: Modeling reaction required for intercellular transport, gene unknown